naphthalene
Xenopus laevis, Comparative Toxicogenomics Database, MeSH C031721

Interactions in context:
- [naphthalene co-treated with Ethylene Glycol co-treated with terics co-treated with Octoxynol] inhibits the reaction [Triiodothyronine results in increased expression of DIO3 mRNA] (PMID 33681995)
- [naphthalene co-treated with Ethylene Glycol co-treated with terics co-treated with Octoxynol] inhibits the reaction [Triiodothyronine results in increased expression of KLF9 mRNA] (PMID 33681995)
- [naphthalene co-treated with Ethylene Glycol co-treated with terics co-treated with Octoxynol] inhibits the reaction [Triiodothyronine results in increased expression of THRB mRNA] (PMID 33681995)
- [naphthalene co-treated with Ethylene Glycol co-treated with terics co-treated with Octoxynol] inhibits the reaction [Triiodothyronine results in decreased expression of TSHB mRNA] (PMID 33681995)

Effects on cell and tissue processes:
- [cumene co-treated with terics co-treated with Nonidet P-40 co-treated with Ethylene Glycol co-treated with n-butoxyethanol co-treated with naphthalene] results in decreased cellular response to virus, in Kidney (PMID 30011011)
- [[cumene co-treated with terics co-treated with Nonidet P-40 co-treated with Ethylene Glycol co-treated with n-butoxyethanol co-treated with naphthalene] results in decreased cellular response to virus] which results in decreased expression of TNF.L mRNA, in Kidney (PMID 30011011)
- [naphthalene co-treated with Ethylene Glycol co-treated with terics co-treated with Octoxynol] results in decreased metamorphosis, in Embryo, Nonmammalian (PMID 33681995)
- [cumene co-treated with terics co-treated with Nonidet P-40 co-treated with Ethylene Glycol co-treated with n-butoxyethanol co-treated with naphthalene] affects regulation of defense response to virus by host, in Kidney (PMID 30011011)
- [[cumene co-treated with terics co-treated with Nonidet P-40 co-treated with Ethylene Glycol co-treated with n-butoxyethanol co-treated with naphthalene] affects regulation of defense response to virus by host] which results in decreased expression of TNF.L mRNA, in Kidney (PMID 30011011)
- [naphthalene co-treated with Ethylene Glycol co-treated with terics co-treated with Octoxynol] affects regulation of T cell differentiation in thymus, in Embryo, Nonmammalian, Thymus Gland, Thymocytes (PMID 33681995)
- [naphthalene co-treated with Ethylene Glycol co-treated with terics co-treated with Octoxynol] results in decreased thyroid gland development, in Embryo, Nonmammalian, Thyroid Gland (PMID 33681995)
